4,4'-Diisothiocyanostilbene-2,2'-Disulfonic Acid
Oryctolagus cuniculus, Comparative Toxicogenomics Database, MeSH D017878

4,4'-Diisothiocyanostilbene-2,2'-Disulfonic Acid results in decreased activity of protein:
- SLC12A4 (PMID 10913127)

Interactions in context:
- AKT1 protein affects the reaction [4,4'-Diisothiocyanostilbene-2,2'-Disulfonic Acid inhibits the reaction [Doxorubicin results in increased activity of CASP3 protein]] (PMID 18164246)
- 2-(4-morpholinyl)-8-phenyl-4H-1-benzopyran-4-one inhibits the reaction [4,4'-Diisothiocyanostilbene-2,2'-Disulfonic Acid inhibits the reaction [Doxorubicin results in increased expression of ANXA5 protein]] (PMID 18164246)
- 4,4'-Diisothiocyanostilbene-2,2'-Disulfonic Acid inhibits the reaction [Doxorubicin results in increased expression of ANXA5 protein] (PMID 18164246)
- Wortmannin inhibits the reaction [4,4'-Diisothiocyanostilbene-2,2'-Disulfonic Acid inhibits the reaction [Doxorubicin results in increased expression of ANXA5 protein]] (PMID 18164246)
- 2-(2-amino-3-methoxyphenyl)-4H-1-benzopyran-4-one inhibits the reaction [4,4'-Diisothiocyanostilbene-2,2'-Disulfonic Acid inhibits the reaction [Doxorubicin results in increased activity of CASP3 protein]] (PMID 18164246)
- 2-(4-morpholinyl)-8-phenyl-4H-1-benzopyran-4-one inhibits the reaction [4,4'-Diisothiocyanostilbene-2,2'-Disulfonic Acid inhibits the reaction [Doxorubicin results in increased activity of CASP3 protein]] (PMID 18164246)
- 4,4'-Diisothiocyanostilbene-2,2'-Disulfonic Acid inhibits the reaction [Doxorubicin results in increased activity of CASP3 protein] (PMID 18164246)
- Wortmannin inhibits the reaction [4,4'-Diisothiocyanostilbene-2,2'-Disulfonic Acid inhibits the reaction [Doxorubicin results in increased activity of CASP3 protein]] (PMID 18164246)
